A biochemical reaction

Equation
Methyl acetate + H2O <=> Acetate + Methanol

Compounds
H2O (C00001, H2O)
Acetate (C00033, C2H4O2)
Methanol (C00132, CH4O)
Methyl acetate (C17530, C3H6O2)

Substrate-product pairs
Acetate / Methyl acetate (RC00460)
Methanol / Methyl acetate (RC00461)

Pathways
Butanoate metabolism (map00650)
Metabolic pathways (map01100)

This reaction is methyl acetate acetohydrolase.
KEGG reaction R10705

Enzymes
methyl acetate hydrolase (EC 3.1.1.114)

Orthologs
methyl acetate hydrolase (acmB, K18372)

Cross-references
RHEA: 60443
